EC 3.4.21.34: plasma kallikrein (BRENDA) (part 4 of 5)
Reaction: selective cleavage of some Arg-/- and Lys-/- bonds, including Lys-/-Arg and Arg-/-Ser in (human) kininogen to release bradykinin

kcat:
- 0.00034 s-1 for plasminogen (pH 8.0, 37°C); Homo sapiens [Gozzo 2006]
- 0.001 s-1 for Factor XII (pH 8.0, 37°C); Homo sapiens [Gozzo 2006]
- 0.01 s-1 for o-aminobenzoyl-VMIAALPRTMFIQ-N-(2,4-dinitrophenyl)-ethylene diamine (pH 8.0, 37°C); Homo sapiens [Oliva 2001a]
- 0.0306 s-1 for high-molecular-weight kininogen (pH 8.0, 37°C); Homo sapiens [Gozzo 2006]
- 0.1 s-1 for 2-aminobenzoic acid-Gly-Phe-Ser-Pro-Phe-Arg-Ser-Ser-Arg-Gln-N-(2,4-dinitrophenyl)ethylenediamine (pH 8.0, 37°C); Homo sapiens [Gozzo 2006]
- 1.86 s-1 for kininogen (pH 8.0, 37°C); Homo sapiens [Gozzo 2002]
- 13.7 s-1 for apelin-17 (at pH 7.4 and 37°C); Homo sapiens [Fischer 2019]
- 18 s-1 for o-aminobenzoyl-FSQPAKRLTLGNTTQ-N-(2,4-dinitrophenyl)-ethylene diamine (pH 8.0, 37°C); Homo sapiens [Almeida 2000]
- 18 s-1 for o-aminobenzoyl-FSQPMKRLTAGNTTQ-N-(2,4-dinitrophenyl)-ethylene diamine (pH 8.0, 37°C); Homo sapiens [Almeida 2000]
- 192 s-1 for o-aminobenzoyl-FSQAMKRLTLGNTTQ-N-(2,4-dinitrophenyl)-ethylene diamine (pH 8.0, 37°C); Homo sapiens [Almeida 2000]
- 2.94 s-1 for kininogen (pH 8.0, 37°C); Homo sapiens [Gozzo 2002]
- 3-6 s-1 for o-aminobenzoyl-FSQPMKRLTLANTTQ-N-(2,4-dinitrophenyl)-ethylene diamine (pH 8.0, 37°C); Homo sapiens [Almeida 2000]
- 3.13 s-1 for o-aminobenzoyl-VVISALPRTMFIQ-N-(2,4-dinitrophenyl)-ethylene diamine (pH 8.0, 37°C); Homo sapiens [Oliva 2001a]
- 3.66 s-1 for o-aminobenzoyl-VVISALPRTMFIQ-N-(2,4-dinitrophenyl)-ethylene diamine (pH 8.0, 37°C); Homo sapiens [Oliva 2001a]
- 37.7 s-1 for acetyl-Phe-Arg-4-nitroanilide (pH 8.0, 37°C); Homo sapiens [Gozzo 2006]
- 37.7 s-1 for H-D-Pro-Phe-Arg-4-nitroanilide (pH 8.0, 37°C); Homo sapiens [Gozzo 2006]
- 42 s-1 for o-aminobenzoyl-FSQPMKRLALGNTTQ-N-(2,4-dinitrophenyl)-ethylene diamine (pH 8.0, 37°C); Homo sapiens [Almeida 2000]
- 46.2 s-1 for o-aminobenzoyl-FSAPMKRLTLGNTTQ-N-(2,4-dinitrophenyl)-ethylene diamine (pH 8.0, 37°C); Homo sapiens [Almeida 2000]
- 48 s-1 for o-aminobenzoyl-FSQPMARLTLGNTTQ-N-(2,4-dinitrophenyl)-ethylene diamine (pH 8.0, 37°C); Homo sapiens [Almeida 2000]
- 480 s-1 for o-aminobenzoyl-FSQGMKRLTLGNTTQ-N-(2,4-dinitrophenyl)-ethylene diamine (pH 8.0, 37°C); Homo sapiens [Almeida 2000]
- 60 s-1 for o-aminobenzoyl-FSQPMKRLTLGATTQ-N-(2,4-dinitrophenyl)-ethylene diamine (pH 8.0, 37°C); Homo sapiens [Almeida 2000]
- 60 s-1 for o-aminobenzoyl-FSQPMKRLTLGNTTQ-N-(2,4-dinitrophenyl)-ethylene diamine (pH 8.0, 37°C); Homo sapiens [Almeida 2000]
- 72 s-1 for o-aminobenzoyl-FSQPMKRATLGNTTQ-N-(2,4-dinitrophenyl)-ethylene diamine (pH 8.0, 37°C); Homo sapiens [Almeida 2000]
- 90 s-1 for o-aminobenzoyl-FSQFMKRLTLGNTTQ-N-(2,4-dinitrophenyl)-ethylene diamine (pH 8.0, 37°C); Homo sapiens [Almeida 2000]

kcat/KM:
- 140 mM-1 s-1 for apelin-17 (at pH 7.4 and 37°C); Homo sapiens [Fischer 2019]

Specific activity:
- activity in pancreas and brain; Homo sapiens [Cerf 2000]
- activity with different substrates; Homo sapiens [Briseid 2002]
- 1.8 µmol/min/mg; Rattus norvegicus [Paquin 1989]
- 11 µmol/min/mg; Homo sapiens [Tada 1998]
- 28.9 µmol/min/mg (purified enzyme, substrate D-Pro-Phe-Arg-4-nitroanilide); Homo sapiens [Tada 2001]
- 81 µmol/min/mg (purified enzyme, substrate D-Pro-Phe-Arg-4-nitroanilide); Homo sapiens [Briseid 2002]

Function:
- malfunction (C1-inhibitor deficiency can lead to uncontrolled enzyme activity, which is a clinically significant cause of hereditary angioedema); Mus musculus [Feener 2013]
- malfunction (cerebral hematoma expansion triggered by intracerebral infusion of autologous blood is increased in diabetic rats, and this response is ameliorated by plasma kallikrein inhibition and deficiency, respectively); Rattus norvegicus [Liu 2011]
- malfunction (enzyme deficiency has minor effect on the haemostatic capacity of gene-deficient mice); Mus musculus [Renne 2012]
- malfunction (enzyme deficiency leads to decreased immune cell trafficking in the course of neuroinflammation); Mus musculus, Homo sapiens [Goebel 2019]
- malfunction (plasma prekallikrein-deficient mice have reduced thrombosis risk and plasma kallikrein inhibition is associated with reduced experimental gastroenterocolitis and arthritis in rodents); Mus musculus [Schmaier 2018]
- malfunction (prekallikrein-deficient mice are protected from increased BK-driven vascular leakage in retinal vessels, ferric chloride-triggered arterial thrombosis, and hypotension in anaphylaxis models. Prekallikrein-deficient mice have defective ex vivo plasma clotting that leads to a prolonged activated partial thromboplastin time. Chronic plasma kallikrein deficiency induces vascular alterations that cannot be reverted by short-term normalizing plasma kallikrein levels and provides a thromboprotective activity in addition to reduced contact activation); Mus musculus [Renne 2015]
- physiological function (diabetes is associated with increased intrinsic pathway activity, which is mediated in part by plasma kallikrein (PK). PK-mediated activation of the plasminogen cascade is implicated in adipocyte differentiation and adipogenesis during mammary gland involution via activation of plasmin-mediated cleavage of preadipocyte stromal matrix); Mus musculus [Feener 2013]
- physiological function (hyperglycemia increases cerebral hematoma expansion by plasma kallikrein-mediated osmotic sensitive inhibition of hemostasis, plasma kallikrein-mediated inhibition of collagen-induced platelet aggregation is enhanced by hyperglycemia); Rattus norvegicus [Liu 2011]
- physiological function (plasma kallikrein directly activates G protein-coupled protease-activated receptors (PAR) 1 and 2. Plasma kallikrein stimulates ADAM (a disintegrin and metalloprotease) 17 activity via a PAR1/2 receptor-dependent mechanism, leading sequentially to release of the endogenous ADAM17 substrates, amphiregulin and tumor necrosis factor-alpha, metalloprotease-dependent transactivation of epidermal growth factor receptors, and metalloprotease and epidermal growth factor receptor-dependent ERK1/2 activation); Homo sapiens [Abdallah 2010]
- physiological function (plasma kallikrein is the carboxypeptidase/esterase enzyme responsible for tyrosinamide removal from neuropeptide Y); Homo sapiens [Abid 2009]
- physiological function (plasma kallikrein regulates tissue factor expression that is mediated by the kallikrein-kinin and renin-angiotensin systems independently of factor XII contact activation); Mus musculus [Renne 2015]
- physiological function (plasma prekallikrein has a critical role in acute attacks of hereditary angioedema. High prekallikrein is associated with accelerated vascular disease in diabetes and polymorphisms of prekallikrein that reduce high-molecular-weight kininogen binding are associated with protection from cardiovascular events); Mus musculus, Homo sapiens [Schmaier 2018]
- physiological function (the activated form of PK is involved in blood pressure regulation); Homo sapiens [Pathak 2013]
- physiological function (the enzyme drives multiple proteolytic reaction cascades in the cardiovascular system such as the intrinsic pathway of coagulation, the kallikrein-kinin system, the fibrinolytic system, the renin-angiotensin system and the alternative complement pathway); Homo sapiens [Bjoerkqvist 2013]
- physiological function (the enzyme drives procoagulant and proinflammatory reactions via the intrinsic pathway of coagulation and the kallikrein-kinin system, respectively); Mus musculus [Renne 2012]
- physiological function (the enzyme functions in the blood coagulation pathway, and in regulating blood pressure); Homo sapiens [Koumandou 2013]
- physiological function (the enzyme modulates endothelial cell function in a protease-activated receptor-2-dependent manner, leading to an up-regulation of the cellular adhesion molecules intercellular adhesion molecule 1 and vascular cell adhesion molecule 1, thereby amplifying leukocyte trafficking. The enzyme is an important direct regulator of blood-brain barrier integrity); Mus musculus, Homo sapiens [Goebel 2019]
- physiological function (the enzyme plays a central role in a variety of proteolytic systems, such as the intrinsic pathway of coagulation, the plasma kallikrein-kinin system, the fibrinolysis pathway, the renin-angiotensin system, and the complement pathways. Therefore, it is an important regulator in the pathogenesis of thrombosis, inflammation, and blood pressure); Homo sapiens [Motta 2017]
- physiological function (the enzyme sensitizes human platelets by binding to platelet integrins through its KGD (Lys488-Gly489-Asp490 and Lys556-Gly557-Asp558) and KGE (Lys509-Gly510-Glu511) motifs and to cleave PAR-1. These actions enhance platelet activation by subthreshold doses of ADP leading to Ca2+ mobilization, MAPK-related signaling, and ATP release); Homo sapiens [Ottaiano 2017]
- physiological function (while the insertion/deletion angiotensin I-converting enzyme polymorphism affects differently the C- and N-domains as well as the kallikrein-kinin system of young normotensive individuals, this polymorphism can not be associated with effects on handgrip strength); Homo sapiens [Almeida 2010]

Expression:
- up-regulated (after oral administration of porcine pancreatic kallikrein formulation (10 units/kg or 20 unis/kg) to dogs, enzyme concentration in plasma reaches maximum 3 h after administration, and then decreases time-dependently); Sus scrofa [Yasuda 2011]
- up-regulated (enzyme levels are markedly enhanced in active central nervous system lesions of multiple sclerosis patients); Homo sapiens [Goebel 2019]
- up-regulated (the plasma kallikrein amidolytic activity is significantly higher on mesothelial cells treated with malignant pleural effusions than compared to those cultured with benign effusions); Homo sapiens [Varano Della Vergiliana 2011]

Localisation:
- cell surface; Homo sapiens [Barros 2004]
- cytoplasm; Homo sapiens [Veronez 2014]
- cytosol; Homo sapiens, Bos taurus [Nagase 1981, Van der Graaf 1982, Heber 1978, Colman 1976, Sampaio 1974]
- cytosol (ependymal cells); Homo sapiens [Cerf 2000]
- extracellular; Homo sapiens [Gozzo 2006, Isawa 2007, Govers-Riemslag 2007, Sainz 2007]
- extracellular (kallikrein); Homo sapiens [Fink 2007, Schmaier 2008]
- intracellular (prekallikrein); Homo sapiens [Fink 2007]
- mast cell granule; Mus musculus [Lilla 2009]
- membrane (complexed with kininogen); Homo sapiens [Rojkjaer 1999]
- soluble (in the blood, prekallikrein); Homo sapiens [Fukumizu 1999]
- soluble (plasma); Homo sapiens, Rattus norvegicus, Mus musculus [Boeckmann 2003, Cavalcanti 2002, Almeida 2000, Oliva 2001a, Dulinski 2003, Tada 2001, Gozzo 2002, Kirchhofer 2003, Sulikowski 2002, Briseid 2002]
- soluble (plasma, in orthotopic liver transplant recipients in complex with alpha-2-macroglonulin); Homo sapiens [Hayashi 2002]
- soluble (prekallikrein, plasma); Homo sapiens [Cerf 2000]
- soluble plasma; Homo sapiens [Oliva 2001b]
- tubercle dorsal, male worm; Schistosoma mansoni [Cocude 1999]

Source tissue:
- at least four promoter regions and diverse transcription start sites can be utilized. Tissue-dependent alternative use of promoters and transcription starts is evident from a comparison of the start sites in liver and kidney; Homo sapiens, Rattus norvegicus [Neth 2005]
- intravascular assembly of the plasma kallikrein/kinin system; Homo sapiens [Schmaier 2008]
- no expression of prekallikrein in the choroid plexus or the cerebellum; Homo sapiens [Cerf 2000]
- adrenal gland (prekallikrein expression); Homo sapiens [Cerf 2000]
- blood (prekallikrein expression); Homo sapiens [Cerf 2000]
- blood plasma; Homo sapiens, Mus musculus, Rattus norvegicus, Macaca fascicularis [Saito 2008, Abid 2009, Abdallah 2010, Renne 2015, Kenniston 2014, Veronez 2014, Renne 2012, Bjoerkqvist 2013, Feener 2013, Ottaiano 2017, Lieb 2015]
- blood plasma (activity in plasma of patients with pemphigus foliaceus is significantly increased compared with controls); Homo sapiens [Rosatelli 2005]
- brain (prekallikrein expression); Homo sapiens [Cerf 2000]
- brain stem (prekallikrein expression); Homo sapiens [Cerf 2000]
- breast (synthesis of prekallikrein); Homo sapiens [Fink 2007]
- cerebral cortex (prekallikrein expression); Homo sapiens [Cerf 2000]
- endothelial cell (surface, prekallikrein); Homo sapiens [Rojkjaer 1999]
- endothelium (prekallikrein expression); Homo sapiens [Cerf 2000]
- ependymal cell (in sections of hypothalamus and spinalcord, prekallikrein expression); Homo sapiens [Cerf 2000]
- epithelial cell (prekallikrein expression); Homo sapiens [Cerf 2000]
- fibre tract (of pons, hipocampus, and medulla, prekallikrein expression); Homo sapiens [Cerf 2000]
- fibroblast (prekallikrein expression); Homo sapiens [Cerf 2000]
- heart (prekallikrein expression); Homo sapiens [Cerf 2000]
- hepatocyte (prekallikrein); Homo sapiens [Cerf 2000]
- hippocampus (some fibre tracts, prekallikrein expression); Homo sapiens [Cerf 2000]
- HUVEC cell; Homo sapiens [Partridge 2019]
- hypothalamus (prekallikrein expression); Homo sapiens [Cerf 2000]
- kidney; Homo sapiens, Rattus norvegicus [Neth 2005]
- kidney (prekallikrein expression); Homo sapiens [Cerf 2000]
- kidney (single cells of the distal tubules, synthesis of prekallikrein); Homo sapiens [Fink 2007]
- Langerhans cell (synthesis of prekallikrein); Homo sapiens [Fink 2007]
- leukocyte (prekellikrein expression); Homo sapiens [Cerf 2000]
- Leydig cell (synthesis of prekallikrein); Homo sapiens [Fink 2007]
- liver; Homo sapiens, Rattus norvegicus [Neth 2005]
- liver (plasma prekallikrein is synthesised in hepatocytes and epithalial liver cells, and secreted into the blood); Homo sapiens [Fink 2007]
- liver (prekallikrein, secretion into blood circulation); Homo sapiens [Cerf 2000]
- liver (the enzyme is expressed in liver); Mus musculus [Renne 2012]
- lung (prekallikrein expression); Homo sapiens [Cerf 2000]
- mammary gland (mouse plasma kallikrein is differentially expressed in the developing mammary gland); Mus musculus [Lilla 2009]
- mast cell (active plasma kallikrein is localized to connective tissue-type mast cells in the mammary gland); Mus musculus [Lilla 2009]
- medulla oblongata (some fibre tracts, prekallikrein expression); Homo sapiens [Cerf 2000]
- midbrain (prekallikrein expression); Homo sapiens [Cerf 2000]
- neuron (prekallikrein expression); Homo sapiens [Cerf 2000]
- oesophagus (synthesis of prekallikrein); Homo sapiens [Fink 2007]
- ovary (follicular and thecal granulosa cells); Homo sapiens [Fink 2007]
- pancreas; Sus scrofa, Homo sapiens, Rattus norvegicus [Oliva 1999, Cerf 2000, Neth 2005]
- parotid gland (synthesis of prekallikrein); Homo sapiens [Fink 2007]
- pituitary gland (secretory cells, prekallikrein expression); Homo sapiens [Cerf 2000]
- placenta (prekallikrein expression); Homo sapiens [Cerf 2000]
- plasma; Homo sapiens, Bos taurus, Sus scrofa, Mus musculus, Rattus norvegicus [Nagase 1981, Van der Graaf 1982, Heber 1978, Colman 1976, Sampaio 1974, Mashiko 1996, Evans 1996, Oliva 1999, Tada 1998, Seidah 1990, Paquin 1989, Naess 1992, Boeckmann 2003, Cavalcanti 2002, Almeida 2000, Oliva 2001a, Dulinski 2003, Tada 2001, Fukumizu 1999, Oliva 2001b, Rojkjaer 1999, Kirchhofer 2003, Sulikowski 2002, Briseid 2002, Gozzo 2006]
- plasma; further papers [Isawa 2007, Govers-Riemslag 2007, Sainz 2007]
- plasma (Cohn's fraction IV); Homo sapiens [Gozzo 2002]
- plasma (from normal persons and orthotopic liver transplant recipients); Homo sapiens [Hayashi 2002]
- plasma (kallikrein); Homo sapiens [Fink 2007, Schmaier 2008]
- plasma (prekallikrein expression); Homo sapiens [Cerf 2000]
- platelet (surface); Homo sapiens [Rojkjaer 1999]
- pleural fluid; Homo sapiens [Varano Della Vergiliana 2011]
- pons (some fibre tracts, prekallikrein expression); Homo sapiens [Cerf 2000]
- prostate (synthesis of prekallikrein); Homo sapiens [Fink 2007]
- respiratory tract (synthesis of prekallikrein); Homo sapiens [Fink 2007]
- serum; Homo sapiens [Planque 2008, Abid 2009]
- skin (synthesis of prekallikrein); Homo sapiens [Fink 2007]
- spinal cord (prekallikrein expression); Homo sapiens [Cerf 2000]
- testis (interstitial Leydig cells of the testes, synthesis of prekallikrein); Homo sapiens [Fink 2007]
- thalamus (prekallikrein expression); Homo sapiens [Cerf 2000]
- trachea (prekallikrein expression); Homo sapiens [Cerf 2000]
- uterine endometrium (the kallikrein-kininogen-kinin system is biologically active during establishment of pregnancy in the pig); Sus scrofa [Vonnahme 2004]
- vascular endothelium; Mus musculus [Feener 2013]
- venom; Lachesis muta [Diniz 1992]

References:
[Nagase 1981] Nagase, H.; Barrett, A.J. Human plasma kallikrein (1981), Biochem. J., 193, 187-192.
[Van der Graaf 1982] Van der Graaf, F.; Tans, G.; Bouma, B.N.; Griffin, J.H. Isolation and functional properties of the heavy and light chains of human plasma kallikrein (1982), J. Biol. Chem., 257, 14300-14305.
[Heber 1978] Heber, H.; Geiger, R.; Heimburger, N. Human plasma kallikrein: Purification, enzyme characterization and quantitative determination in plasma (1978), Hoppe-Seyler's Z. Physiol. Chem., 359, 659-669.
[Colman 1976] Colman, R.W.; Bagdasarian, A. Human kallikrein and prekallikrein (1976), Methods Enzymol., 45, 303-322.
[Sampaio 1974] Sampaio, C.; Wong, S.C.; Shaw, E. Human plasma kallikrein (1974), Arch. Biochem. Biophys., 165, 133-139.
[Mashiko 1996] Mashiko, H.; Kato, K.; Fujii, K.I.; Takahashi, H. Studies on factor XII in porcine plasma: purification and its conversion to activated form by porcine plasma kallikrein (1996), Biochim. Biophys. Acta, 1296, 198-206.
[Evans 1996] Evans, D.M.; Jones, D.M.; Pitt, G.R.; Suerias-Diaz, J.; Horton, J.; Ashworth, D.; Olsson, H.; Szelke, M. Selective inhibitors of plasma kallikrein (1996), Immunopharmacology, 32, 115-116.
[Oliva 1999] Oliva, M.L.V.; Andrade, S.; Batista, I.F.C.; Sampaio, M.U.; Juliano, M.; Fritz, H.; Auerswald, E.A.; Sampaio, C.A.M. Human plasma kallikrein and tissue kallikrein binding to a substrate based on the reactive site of a factor Xa inhibitor isolates from Bauhinia ungulata seeds (1999), Immunopharmacology, 45, 145-149.
[Diniz 1992] Diniz, M.R.V.; Oliveira, E.B. Purification and properties of a kininogenin from the venom of Lachesis muta (bushmaster) (1992), Toxicon, 30, 247-258.
[Tada 1998] Tada, M.; Wanaka, K.; Okamoto, S.; Okamoto, U.; Nakaya, Y.; Horie, N.; Hijkata-Okunomiya, A.; Tsuda, Y.; Okada, Y. Purification method for human plasma kallikrein by a new affinity chromatography (1998), Biol. Pharm. Bull., 21, 105-108.
[Seidah 1990] Seidah, N.G.; Sawyer, N.; Hamelin, J.; Mion, P.; Beaubien, G.; Brachpapa, L.; Rochemont, J.; Mbikay, M.; Chretien, M. Mouse plasma kallikrein: cDNA structure, enzyme characterization, and comparison of protein and mRNA levels among species (1990), DNA Cell Biol., 9, 737-748.
[Paquin 1989] Paquin, J.; Benjannet, S.; Sawyer, N.; Lazure, C.; Chretien, M.; Seidah, N.G. Rat plasma kallikrein: purification, NH2-terminal sequencing and development of a specific radioimmunoassay (1989), Biochim. Biophys. Acta, 999, 103-110.
[Naess 1992] Naess, F.; Roeise, O.; Johansen, H.T.; Stadaas, J.O.; Aasen, A.O. Hemodynamic and proteolytic effects of intravenous injection of purified human plasma kallikrein (1992), Am. J. Physiol., 263, 405-409.
[Boeckmann 2003] Boeckmann, B.; Bairoch, A.; Apweiler, R.; Blatter, M.C.; Estreicher, A.; Gasteiger, E.; Martin M.J.; Michoud, K.; O'Donovan, C.; Phan, I.; Pilbout, S.; Schneider, M. The SWISS-PROT protein knowledgebase and its supplement TrEMBL (2003), Nucleic Acids Res., 31, 365-370.
[Cavalcanti 2002] Cavalcanti, M.d.S.M.; Oliva, M.L.V.; Fritz, H.; Jochum, M.; Mentele, R.; Sampaio, M.; Coelho, L.C.B.B.; Batista, I.F.C.; Sampaio, C.A.M. Characterization of a Kunitz trypsin inhibitor with one disulfide bridge purified from Swartzia pickellii (2002), Biochem. Biophys. Res. Commun., 291, 635-639.
[Almeida 2000] Almeida, P.C.; Chagas, J.R.; Cezari, M.H.; Juliano, M.A.; Juliano, L. Hydrolysis by plasma kallikrein of fluorogenic peptides derived from prorenin processing site (2000), Biochim. Biophys. Acta, 1479, 83-90.
[Oliva 2001a] Oliva, M.L.; Santomauro-Vaz, E.M.; Andrade, S.A.; Juliano, M.A.; Pott, V.J.; Sampaio, M.U.; Sampaio, C.A. Synthetic peptides and fluorogenic substrates related to the reactive site sequence of Kunitz-type inhibitors isolated from Bauhinia: interaction with human plasma kallikrein (2001), Biol. Chem., 382, 109-113.
[Dulinski 2003] Dulinski, R.; Suder, P.; Guevara-Lora, I.; Rapala-Kozik, M.; Potempa, J.; Silberring, J.; Imamura, T.; Travis, J.; Kozik, A. Attenuated kinin release from human neutrophil elastase-pretreated kininogens by tissue and plasma kallikreins (2003), Biol. Chem., 384, 929-937.
[Tada 2001] Tada, M.; Tsuda, Y.; Wanaka, K.; Hijikata-Okunomiya, A.; Horie, N.; Okamoto, U.; Okamoto, S.; Okada, Y. Isolation of plasma kallikrein by high efficiency affinity chromatography and its characterization (2001), Biol. Pharm. Bull., 24, 520-524.
[Fukumizu 1999] Fukumizu, A.; Tsuda, Y.; Wanaka, K.; Tada, M.; Okamoto, S.; Hijikata-Okunomiya, A.; Okada, Y. Amino acids and peptides. LIII. Synthesis and biological activities of some pseudo-peptide analogs of PKSI-527, a plasma kallikrein selective inhibitor: the importance of the peptide backbone (1999), Chem. Pharm. Bull., 47, 1141-1144.
[Oliva 2001b] Oliva, M.L.; Mendes, C.R.; Santomauro-Vaz, E.M.; Juliano, M.A.; Mentele, R.; Auerswald, E.A.; Sampaio, M.U.; Sampaio, C.A. Bauhinia bauhinioides plasma kallikrein inhibitor: interaction with synthetic peptides and fluorogenic peptide substrates related to the reactive site sequence (2001), Curr. Med. Chem., 8, 977-984.
[Rojkjaer 1999] Rojkjaer, R.; Schmaier, A.H. Activation of the plasma kallikrein/kinin system on endothelial cell membranes (1999), Immunopharmacology, 43, 109-114.
[Hayashi 2002] Hayashi, J.; Salomon, D.R.; Hugli, T.E. Elevated kallikrein activity in plasma from stable liver transplant recipients (2002), Int. Immunopharmacol., 2, 1667-1680.
[Gozzo 2002] Gozzo, A.J.; Nunes, V.A.; Carmona, A.K.; Nader, H.B.; von Dietrich, C.P.; Silveira, V.L.; Shimamoto, K.; Ura, N.; Sampaio, M.U.; Sampaio, C.A.; Araujo, M.S. Glycosaminoglycans affect the action of human plasma kallikrein on kininogen hydrolysis and inflammation (2002), Int. Immunopharmacol., 2, 1861-1865.
[Kirchhofer 2003] Kirchhofer, D.; Peek, M.; Li, W.; Stamos, J.; Eigenbrot, C.; Kadkhodayan, S.; Elliott, J.M.; Corpuz, R.T.; Lazarus, R.A.; Moran, P. Tissue expression, protease specificity, and Kunitz domain functions of hepatocyte growth factor activator inhibitor-1B (HAI-1B), a new splice variant of HAI-1 (2003), J. Biol. Chem., 278, 36341-36349.
[Cerf 2000] Cerf, M.E.; Raidoo, D.M. Immunolocalization of plasma kallikrein in human brain (2000), Metab. Brain Dis., 15, 315-323.
[Cocude 1999] Cocude, C.; Pierrot, C.; Cetre, C.; Fontaine, J.; Godin, C.; Capron, A.; Khalife, J. Identification of a developmentally regulated Schistosoma mansoni serine protease homologous to mouse plasma kallikrein and human factor I (1999), Parasitology, 118, 389-396.
[Sulikowski 2002] Sulikowski, T.; Bauer, B.A.; Patston, P.A. alpha1-Proteinase inhibitor mutants with specificity for plasma kallikrein and C1s but not C1 (2002), Protein Sci., 11, 2230-2236.
[Briseid 2002] Briseid, K.; Johannesen, S. Part of purified human plasma kallikrein removed together with a remaining IgG fraction - immunoblot experiments and functional tests (2002), Scand. J. Clin. Lab. Invest., 62, 21-24.
[Barros 2004] Barros, N.M.; Puzer, L.; Tersariol, I.L.; Oliva, M.L.; Sampaio, C.A.; Carmona, A.K.; da Motta, G. Plasma prekallikrein/kallikrein processing by lysosomal cysteine proteases (2004), Biol. Chem., 385, 1087-1091.
[Neth 2005] Neth, P.; Arnhold, M.; Sidarovich, V.; Bhoola, K.D.; Fink, E. Expression of the plasma prekallikrein gene: utilization of multiple transcription start sites and alternative promoter regions (2005), Biol. Chem., 386, 101-109.
[Vonnahme 2004] Vonnahme, K.A.; Fernando, S.C.; Ross, J.W.; Ashworth, M.D.; DeSilva, U.; Malayer, J.R.; Geisert, R.D. Porcine endometrial expression of kininogen, factor XII, and plasma kallikrein in cyclic and pregnant gilts (2004), Biol. Reprod., 70, 132-138.
[Rosatelli 2005] Rosatelli, T.B.; Roselino, A.M.; Dellalibera-Joviliano, R.; Reis, M.L.; Donadi, E.A. Increased activity of plasma and tissue kallikreins, plasma kininase II and salivary kallikrein in pemphigus foliaceus (fogo selvagem) (2005), Br. J. Dermatol., 152, 650-657.
[Gozzo 2006] Gozzo, A.J.; Nunes, V.A.; Cruz-Silva, I.; Carmona, A.K.; Nader, H.B.; Faljoni-Alario, A.; Sampaio, M.U.; Araujo, M.S. Heparin modulation of human plasma kallikrein on different substrates and inhibitors (2006), Biol. Chem., 387, 1129-1138.
[Fink 2007] Fink, E.; Bhoola, K.D.; Snyman, C.; Neth, P.; Figueroa, C.D. Cellular expression of plasma prekallikrein in human tissues (2007), Biol. Chem., 388, 957-963.
[Isawa 2007] Isawa, H.; Orito, Y.; Jingushi, N.; Iwanaga, S.; Morita, A.; Chinzei, Y.; Yuda, M. Identification and characterization of plasma kallikrein-kinin system inhibitors from salivary glands of the blood-sucking insect Triatoma infestans (2007), FEBS J., 274, 4271-4286.
[Schmaier 2008] Schmaier, A.H. Assembly, activation, and physiologic influence of the plasma kallikrein/kinin system (2008), Int. Immunopharmacol., 8, 161-165.
[Govers-Riemslag 2007] Govers-Riemslag, J.W.; Smid, M.; Cooper, J.A.; Bauer, K.A.; Rosenberg, R.D.; Hack, C.E.; Hamulyak, K.; Spronk, H.M.; Miller, G.J.; ten Cate, H. The plasma kallikrein-kinin system and risk of cardiovascular disease in men (2007), J. Thromb. Haemost., 5, 1896-1903.
[Sainz 2007] Sainz, I.M.; Pixley, R.A.; Colman, R.W. Fifty years of research on the plasma kallikrein-kinin system: from protein structure and function to cell biology and in-vivo pathophysiology (2007), Thromb. Haemost., 98, 77-83.
[Saito 2008] Saito, A. Plasma kallikrein is activated on dermatan sulfate and cleaves factor H (2008), Biochem. Biophys. Res. Commun., 370, 646-650.
[Planque 2008] Planque, C.; Li, L.; Zheng, Y.; Soosaipillai, A.; Reckamp, K.; Chia, D.; Diamandis, E.P.; Goodglick, L. A multiparametric serum kallikrein panel for diagnosis of non-small cell lung carcinoma (2008), Clin. Cancer Res., 14, 1355-1362.
[Lilla 2009] Lilla, J.N.; Joshi, R.V.; Craik, C.S.; Werb, Z. Active plasma kallikrein localizes to mast cells and regulates epithelial cell apoptosis, adipocyte differentiation and stromal remodeling during mammary gland involution (2009), J. Biol. Chem., 284, 13792-13803.
[Abid 2009] Abid, K.; Rochat, B.; Lassahn, P.G.; Stoecklin, R.; Michalet, S.; Brakch, N.; Aubert, J.F.; Vatansever, B.; Tella, P.; De Meester, I.; Grouzmann, E. Kinetic study of neuropeptide Y (NPY) proteolysis in blood and identification of NPY3-35: a new peptide generated by plasma kallikrein (2009), J. Biol. Chem., 284, 24715-24724.
[Almeida 2010] Almeida, S.S.; Barros, C.C.; Moraes, M.R.; Russo, F.J.; Haro, A.S.; Rosa, T.S.; Alves, M.F.; Pesquero, J.B.; Carmona, A.K.; Bacurau, R.F.; Araujo, R.C. Plasma Kallikrein and Angiotensin I-converting enzyme N- and C-terminal domain activities are modulated by the insertion/deletion polymorphism (2010), Neuropeptides, 44, 139-143.
[Varano Della Vergiliana 2011] Varano Della Vergiliana, J.F.; Lansley, S.; Tan, A.L.; Creaney, J.; Lee, Y.C.; Stewart, G.A. Mesothelial cells activate the plasma kallikrein-kinin system during pleural inflammation (2011), Biol. Chem., 392, 633-642.
[Yasuda 2011] Yasuda, Y.; Lu, Z.; Kato, N.; Jomori, T. Change in blood kinin and plasma porcine pancreatic kallikrein concentrations after oral administration of kallikrein formulation in dog (2011), Biol. Pharm. Bull., 34, 1518-1521.
[Abdallah 2010] Abdallah, R.T.; Keum, J.S.; El-Shewy, H.M.; Lee, M.H.; Wang, B.; Gooz, M.; Luttrell, D.K.; Luttrell, L.M.; Jaffa, A.A. Plasma kallikrein promotes epidermal growth factor receptor transactivation and signaling in vascular smooth muscle through direct activation of protease-activated receptors (2010), J. Biol. Chem., 285, 35206-35215.
[Liu 2011] Liu, J.; Gao, B.B.; Clermont, A.C.; Blair, P.; Chilcote, T.J.; Sinha, S.; Flaumenhaft, R.; Feener, E.P. Hyperglycemia-induced cerebral hematoma expansion is mediated by plasma kallikrein (2011), Nat. Med., 17, 206-210.
[Renne 2015] Renne, T. The vascular side of plasma kallikrein (2015), Blood, 125, 589-590.
[Kenniston 2014] Kenniston, J.; Faucette, R.; Martik, D.; Comeau, S.; Lindberg, A.; Kopacz, K.; Conley, G.; Chen, J.; Viswanathan, M.; Kastrapeli, N.; Cosic, J.; Mason, S.; DiLeo, M.; Abendroth, J.; Kuzmic, P.; Ladner, R.; Edwards, T.; TenHoor, C.; Adelman, B.; Nixon, A.; Inhibition of plasma kallikrein by a highly specific active site blocking antibody (2014), J. Biol. Chem., 289, 23596-23608.
[Koumandou 2013] Koumandou, V.L.; Scorilas, A. Evolution of the plasma and tissue kallikreins, and their alternative splicing isoforms (2013), PLoS ONE, 8, e68074.
[Veronez 2014] Veronez, C.L.; Nascimento, F.D.; Melo, K.R.; Nader, H.B.; Tersariol, I.L.; Motta, G. The involvement of proteoglycans in the human plasma prekallikrein interaction with the cell surface (2014), PLoS ONE, 9, e91280.
[Renne 2012] Renne, T.; Gruber, A. Plasma kallikrein: Novel functions for an old protease (2012), Thromb. Haemost., 107, 1012-1013.
[Bjoerkqvist 2013] Bjoerkqvist, J.; Jaemsae, A.; Renne, T. Plasma kallikrein: the bradykinin-producing enzyme (2013), Thromb. Haemost., 110, 399-407.
[Pathak 2013] Pathak, M.; Wong, S.S.; Dreveny, I.; Emsley, J. Structure of plasma and tissue kallikreins (2013), Thromb. Haemost., 110, 423-433.
[Feener 2013] Feener, E.P.; Zhou, Q.; Fickweiler, W. Role of plasma kallikrein in diabetes and metabolism (2013), Thromb. Haemost., 110, 434-441.
[Ottaiano 2017] Ottaiano, T.F.; Andrade, S.S.; de Oliveira, C.; Silva, M.C.C.; Buri, M.V.; Juliano, M.A.; Girao, M.J.B.C.; Sampaio, M.U.; Schmaier, A.H.; Wlodawer, A.; Maffei, F.H.A.; Oliva, M.L.V. Plasma kallikrein enhances platelet aggregation response by subthreshold doses of ADP (2017), Biochimie, 135, 72-81 .
[Lieb 2015] Lieb, W.; Chen, M.; Teumer, A.; De Boer, R.; Lin, H.; Fox, E.; Musani, S.; Wilson, J.; Wang, T.; Voelzke, H.; Petersen, A.; Meisinger, C.; Nauck, M.; Schlesinger, S.; Li, Y.; Menard, J.; Hercberg, S.; Wichmann, H.; Voelker, U.; Rawal, R.; Bidlingmaier, M. Genome-wide meta-analyses of plasma renin activity and concentration reveal association with the kininogen 1 and prekallikrein genes (2015), Circ. Cardiovasc. Genet., 8, 131-140 .
[Fischer 2019] Fischer, C.; Lamer, T.; Wang, W.; McKinnie, S.M.K.; Iturrioz, X.; Llorens-Cortes, C.; Oudit, G.Y.; Vederas, J.C. Plasma kallikrein cleaves and inactivates apelin-17 Palmitoyl- and PEG-extended apelin-17 analogs as metabolically stable blood pressure-lowering agents (2019), Eur. J. Med. Chem., 166, 119-124 .
[Schmaier 2018] Schmaier, A.H. Plasma prekallikrein its role in hereditary angioedema and health and disease (2018), Front. Med., 5, 3-3 .
[Motta 2017] Motta, G.; Tersariol, I.L.S. Modulation of the plasma kallikrein-kinin system proteins performed by heparan sulfate proteoglycans (2017), Front. Physiol., 8, 481 .
[Partridge 2019] Partridge, J.R.; Choy, R.M.; Silva-Garcia, A.; Yu, C.; Li, Z.; Sham, H.; Metcalf, B. Structures of full-length plasma kallikrein bound to highly specific inhibitors describe a new mode of targeted inhibition (2019), J. Struct. Biol., 206, 170-182 .
[Goebel 2019] Goebel, K.; Asaridou, C.M.; Merker, M.; Eichler, S.; Herrmann, A.M.; Geuss, E.; Ruck, T.; Schuengel, L.; Groeneweg, L.; Narayanan, V.; Schneider-Hohendorf, T.; Gross, C.C.; Wiendl, H.; Kehrel, B.E.; Kleinschnitz, C.; Meuth, S.G. Plasma kallikrein modulates immune cell trafficking during neuroinflammation via PAR2 and bradykinin release (2019), Proc. Natl. Acad. Sci. USA, 116, 271-276 .